glmS regulon
Clostridium butyricum 5521, RegPrecise 3

Biological process: Amino sugar metabolism
Effector: Glucosamine-6-phosphate
Regulator family: RF00234
Regulog: glmS - Clostridiaceae
Regulator type: RNA regulatory element
Size: 1 genes in 1 operons
Method: comparative genomics reconstruction; positions are relative to the first gene's start codon

Regulated operons:
Operon glmS
  Element: AAATTTTTAAAGCGC... at -431 (score 96.9)
  glmS (CBY_2954): Glucosamine--fructose-6-phosphate aminotransferase [isomerizing] (EC 2.6.1.16)
